Organism: Rattus norvegicus
Source: Phospho.ELM

Substrates and sites (1):
- Dlg2 (discs large MAGUK scaffold protein 2): Y348 DDYTRPPEPVYSTVNKLCDKP; PMID 13129934

Kinase or kinase group: Fyn (FYN proto-oncogene, Src family tyrosine kinase)
